Possible roles of Hapln2 in Parkinson’s disease (PD), Alzheimer’s disease (AD), and schizophrenia
Hapln2 in Neurological Diseases and Its Potential as Therapeutic Target. Qinqin Wang, et al. Front Aging Neurosci. 2019;11:60. PMC6437066, F2

Possible roles of Hapln2 in Parkinson’s disease (PD), Alzheimer’s disease (AD), and schizophrenia. An upregulation of Hapln2 is observed in the substantia nigra (SN) of PD brain. The high expression levels of Hapln2 promote the aggregation of α-synuclein, which contributes to the degeneration of dopamine neurons and the pathophysiology of PD. Hapln2 has also been suggested in neurofibrillary tangles (NFTs). There is evidence showing the vital role of extracellular matrix (ECM) proteins during neurogenesis and neuronal conductivity, which become dysfunctional in schizophrenia. As Hapln2 helps maintain the ECM, it may also play a role in schizophrenia. Hapln2 colocalizes with several E3 ligases of the ubiquitin-proteasome pathway (UPP). The influence of Hapln2 on the ECM and UPP may contribute to PD, AD, and schizophrenia, neurological diseases in which ECM and UPP dysfunction have been observed.

Automatic matches of the figure's words to Mus musculus gene names (unchecked): Pd, Ad, Hapln2
